# CRP regulon (part 4 of 5)

Organism: Escherichia coli K-12 MG1655
Source: RegulonDB 14.5
Regulator type: transcription factor
Targets: 569 genes (441 activated, 84 repressed, 44 both)
Site symmetry: inverted-repeat
Sequences: binding site in capitals, flanks in lower case

CRP appears to interact with the Sxy protein to regulate some genes related to DNA uptake (natural competence). The residues Q194 and L196, located in the named Sxy Interacting Region (SIR) and close to the DNA-binding region in CRP, appear to be involved in the CRP-Sxy interaction . The CRP-Sxy complex recognized a DNA-binding site that has an asymmetric organization: it has two distinct half sites, one of which is similar to the canonical CRP DNA-binding site, but the other half site is less conserved . In E. coli and in some other bacteria, the putative regulon CRP-Sxy has been identified through microarray analysis .

Regulated transcription units and genes:
- fecABCDE (promoter fecAp, sigma19): fecA, ferric citrate outer membrane transporter; fecB, ferric citrate ABC transporter periplasmic binding protein; fecC, ferric citrate ABC transporter membrane subunit FecC; fecD, ferric citrate ABC transporter membrane subunit FecD; fecE, ferric citrate ABC transporter ATP binding subunit
    activator when bound to cyclic-AMP; weak evidence (gene expression analysis). PMID 15659676
- proP (promoter proPp2, sigma38): proP, osmolyte:H+ symporter ProP
    activator when bound to cyclic-AMP, site aaacgaaatcCATGTGTGAAGTTGATCACAAAtttaaacact at -122.5 from the transcription start; strong evidence (a person inferred or reviewed a computer inference of sequence function based on similarity to a consensus sequence.; binding of purified proteins; gene expression analysis). PMID 10894725
- ppiA (promoter ppiAp2, sigma70): ppiA, peptidyl-prolyl cis-trans isomerase A
    activator when bound to cyclic-AMP, site ttgcattttaAGAGGTGATTTTGATCACGGAAtaaaaagtga at -42.5 from the transcription start; strong evidence (a person inferred or reviewed a computer inference of sequence function based on similarity to a consensus sequence.; binding of purified proteins; gene expression analysis). PMID 7715459
    repressor when bound to cyclic-AMP, site ttttaggtgaTTTTGTGATCTGTTTAAATGTTttattgcaat at -95.5 from the transcription start; strong evidence (a person inferred or reviewed a computer inference of sequence function based on similarity to a consensus sequence.; binding of purified proteins; gene expression analysis). PMID 7715459
    repressor when bound to cyclic-AMP, site ttgcattttaAGAGGTGATTTTGATCACGGAAtaaaaagtga at -42.5 from the transcription start; strong evidence (a person inferred or reviewed a computer inference of sequence function based on similarity to a consensus sequence.; binding of purified proteins; gene expression analysis). PMID 7715459
- ppiA (promoter ppiAp3, sigma70): ppiA, peptidyl-prolyl cis-trans isomerase A
    activator when bound to cyclic-AMP, site ttttaggtgaTTTTGTGATCTGTTTAAATGTTttattgcaat at -60.5 from the transcription start; strong evidence (a person inferred or reviewed a computer inference of sequence function based on similarity to a consensus sequence.; binding of purified proteins; gene expression analysis). PMID 7715459
    repressor when bound to cyclic-AMP, site ttgcattttaAGAGGTGATTTTGATCACGGAAtaaaaagtga at -7.5 from the transcription start; strong evidence (a person inferred or reviewed a computer inference of sequence function based on similarity to a consensus sequence.; binding of purified proteins; gene expression analysis). PMID 7715459
    repressor when bound to cyclic-AMP, site ttttaggtgaTTTTGTGATCTGTTTAAATGTTttattgcaat at -60.5 from the transcription start; strong evidence (a person inferred or reviewed a computer inference of sequence function based on similarity to a consensus sequence.; binding of purified proteins; gene expression analysis). PMID 7715459
- ppiA (promoter ppiAp4, sigma70): ppiA, peptidyl-prolyl cis-trans isomerase A
    repressor when bound to cyclic-AMP, site ttgcattttaAGAGGTGATTTTGATCACGGAAtaaaaagtga at 12.5 from the transcription start; strong evidence (a person inferred or reviewed a computer inference of sequence function based on similarity to a consensus sequence.; binding of purified proteins; gene expression analysis). PMID 7715459
- csgDEFG (promoter csgDp1, sigma70): csgD, DNA-binding transcriptional dual regulator CsgD; csgE, curli assembly component CsgE; csgF, curli assembly component CsgF; csgG, curli secretion channel
    activator when bound to cyclic-AMP, site tttatatgcaTTATTAGTAAGTTATCACCATTtgtatgattt at -170.5 from the transcription start; weak evidence (automated inference based on similarity to consensus sequences; gene expression analysis). PMID 15520470
    activator when bound to cyclic-AMP, site acgagttacaTTTAGTTACATGTTTAACACTTgatttaagat at -42.5 from the transcription start; weak evidence (automated inference based on similarity to consensus sequences; gene expression analysis). PMID 15520470, 29196655
- dctA (promoter dctAp, sigma70): dctA, C4 dicarboxylate/orotate:H+ symporter
    activator when bound to cyclic-AMP, site aagtgctggtTTGTGCGAGCCAGCTCAAACTTtttaaccttt at -81.5 from the transcription start; strong evidence (a person inferred or reviewed a computer inference of sequence function based on similarity to a consensus sequence.; binding of purified proteins; gene expression analysis). PMID 10482502, 31734389
- rbsDACBZKR (promoter rbsDp, sigma70): rbsD, D-ribose pyranase; rbsA, ribose ABC transporter ATP binding subunit; rbsC, ribose ABC transporter membrane subunit; rbsB, ribose ABC transporter periplasmic binding protein; rbsZ, small regulatory RNA RbsZ; rbsK, ribokinase; rbsR, DNA-binding transcriptional dual regulator RbsR
    activator when bound to cyclic-AMP, site ccatgtaaaaCGTTTCGAGGTTGATCACATTTccgtaacgtc at -62.5 from the transcription start; weak evidence (automated inference based on similarity to consensus sequences; gene expression analysis). PMID 15520470, 3011793
- rhaT (promoter rhaTp, sigma70): rhaT, rhamnose/lyxose:H+ symporter
    activator when bound to cyclic-AMP, site aaaatgcccgAGATGTGAAGCAAATCACCCACttaatgccgt at -93.5 from the transcription start; weak evidence (automated inference based on similarity to consensus sequences; gene expression analysis). PMID 15520470, 29343727, 8757746
- mglBAC (promoter mglBp, sigma70): mglB, D-galactose/methyl-galactoside ABC transporter periplasmic binding protein; mglA, D-galactose/methyl-galactoside ABC transporter ATP binding subunit; mglC, D-galactose/methyl-galactoside ABC transporter membrane subunit
    activator when bound to cyclic-AMP, site accgctttcaATCTGTGAGTGATTTCACAGTAtcttaacaat at -41.5 from the transcription start; confirmed evidence (automated inference based on similarity to consensus sequences; binding of cellular extracts; site mutation; binding of purified proteins; gene expression analysis). PMID 15520470, 17608696, 17630975, 19054109, 8416900
- entCEBA-ybdB (promoter entCp, sigma70): entC, isochorismate synthase EntC; entE, 2,3-dihydroxybenzoate-AMP ligase; entB, enterobactin synthase component B; entA, 2,3-dihydro-2,3-dihydroxybenzoate dehydrogenase; entH, proofreading thioesterase in enterobactin biosynthesis
    activator when bound to cyclic-AMP, site cgttacctcaAGAGTTGACATAGTGCGCGTTTgcttttaggt at -29.5 from the transcription start; weak evidence (automated inference based on similarity to consensus sequences; gene expression analysis). PMID 15659676
    activator when bound to cyclic-AMP, site gcgtaatgacAAATTCGACAAAGCGCACAATCcgtcccctcg at -267.5 from the transcription start; weak evidence (automated inference based on similarity to consensus sequences; gene expression analysis). PMID 15659676
- psiE (promoter psiEp, sigma70): psiE, putative phosphate starvation-inducible protein PsiE
    repressor when bound to cyclic-AMP, site acaaaaaataTAGATCTCCGTCACATTTTTGCgttatacagg at -25.0 from the transcription start; strong evidence (a person inferred or reviewed a computer inference of sequence function based on similarity to a consensus sequence.; binding of purified proteins; gene expression analysis). PMID 10986267
- osmY (promoter osmYp, sigma70): osmY, osmotically inducible protein Y
    repressor when bound to cyclic-AMP, site gcggtttcaaAATTGTGATCTATATTTAACAAagtgatgaca at -12.5 from the transcription start; weak evidence (inferred by a human based on computational evidence; a person inferred or reviewed a computer inference of sequence function based on similarity to a consensus sequence.; gene expression analysis). PMID 21673794, 8253679
    repressor when bound to cyclic-AMP, site tttaacaaagTGATGACATTTCTGACGGCGTTaaataccgtt at 12.5 from the transcription start; weak evidence (inferred by a human based on computational evidence; gene expression analysis). PMID 21673794, 8253679
    repressor when bound to cyclic-AMP, site tgtgatctatATTTAACAAAGTGATGACATTTctgacggcgt at 1.5 from the transcription start; weak evidence (inferred by a human based on computational evidence; a person inferred or reviewed a computer inference of sequence function based on similarity to a consensus sequence.; gene expression analysis). PMID 21673794, 8253679
- crp (promoter crpp1, sigma70): crp, DNA-binding transcriptional dual regulator CRP
    activator when bound to cyclic-AMP, site cgcgcaacggAAGGCGACCTGGGTCATGCTGAagcgagacac at -59.5 from the transcription start; confirmed evidence (a person inferred or reviewed a computer inference of sequence function based on similarity to a consensus sequence.; binding of purified proteins; site mutation). PMID 9582281, 1715982, 7518773
    repressor when bound to cyclic-AMP, site atgtactgcaTGTATGCAAAGGACGTCACATTaccgtgcagt at 41.5 from the transcription start; confirmed evidence (automated inference based on similarity to consensus sequences; a person inferred or reviewed a computer inference of sequence function based on similarity to a consensus sequence.; binding of purified proteins; site mutation; gene expression analysis). PMID 15520470, 9582281, 1715982, 7518773
- cpdB (promoter cpdBp, sigma70): cpdB, 2',3'-cyclic-nucleotide 2'-phosphodiesterase/3'-nucleotidase
    activator when bound to cyclic-AMP, site tgaatgcgccAACTGTGATAGTGTCATCATTTtcaaagcgta at -44.0 from the transcription start; strong evidence (binding of cellular extracts; site mutation). PMID 2172762
- fur (promoter furpa, sigma70): fur, DNA-binding transcriptional dual regulator Fur
    activator when bound to cyclic-AMP, site ttgccgttgtAAATGTAAGCTGTGCCACGTTTttattaacaa at -77.5 from the transcription start; strong evidence (a person inferred or reviewed a computer inference of sequence function based on similarity to a consensus sequence.; site mutation). PMID 2836193
- glgCAP (promoter glgCp1, sigma70): glgC, glucose-1-phosphate adenylyltransferase; glgA, glycogen synthase; glgP, glycogen phosphorylase
    activator when bound to cyclic-AMP; strong evidence (binding of purified proteins; gene expression analysis). PMID 2468650
- rpoH (promoter rpoHp4, sigma70): rpoH, RNA polymerase sigma factor RpoH
    repressor when bound to cyclic-AMP, site cttgcattgaACTTGTGGATAAAATCACGGTCtgataaaaca at -27.5 from the transcription start; strong evidence (automated inference based on similarity to consensus sequences; binding of purified proteins; gene expression analysis). PMID 15520470, 9767576, 2139650
    repressor when bound to cyclic-AMP, site tcttcccggtATTTCATCTCTATGTCACATTTtgtgcgtaat at -80.5 from the transcription start; strong evidence (automated inference based on similarity to consensus sequences; binding of purified proteins; gene expression analysis). PMID 15520470, 9767576, 2139650
- tnaC (promoter tnaCp, sigma70): tnaC, tnaAB operon leader peptide
    activator when bound to cyclic-AMP, site ctccccgaacGATTGTGATTCGATTCACATTTaaacaatttc at -59.5 from the transcription start; strong evidence (automated inference based on similarity to consensus sequences; a person inferred or reviewed a computer inference of sequence function based on similarity to a consensus sequence.; binding of cellular extracts; gene expression analysis). PMID 15520470, 3902796, 6284718
- malT (promoter malTp, sigma70): malT, DNA-binding transcriptional activator MalT
    activator when bound to cyclic-AMP, site aaagatttggAATTGTGACACAGTGCAAATTCagacacataa at -70.5 from the transcription start; strong evidence (a person inferred or reviewed a computer inference of sequence function based on similarity to a consensus sequence.; binding of purified proteins; gene expression analysis). PMID 6315676, 9256428, 9484893, 2832158, 8952481, 8895588
- araFGH (promoter araFp1, sigma70): araF, arabinose ABC transporter periplasmic binding protein; araG, arabinose ABC transporter ATP binding subunit; araH, arabinose ABC transporter membrane subunit
    activator when bound to cyclic-AMP, site tgtaattctgCGATGTGATATTGCTCTCCTATggagaattaa at -42.5 from the transcription start; confirmed evidence (site mutation; a person inferred or reviewed a computer inference of sequence function based on similarity to a consensus sequence.; binding of purified proteins; gene expression analysis). PMID 10715008, 1400237, 2231717
- araJ (promoter araJp, sigma70): araJ, putative transport protein AraJ
    activator when bound to cyclic-AMP, site cagcaaactgGAAAGTACGTTTGCAGTGAAATaactattcag at -90.5 from the transcription start; strong evidence (a person inferred or reviewed a computer inference of sequence function based on similarity to a consensus sequence.; binding of purified proteins). PMID 2231717, 1744033
    repressor when bound to cyclic-AMP, site ccgttctggtGGTTGTGATGGTGGTATGAAAAaagtcatttt at 44.5 from the transcription start; strong evidence (a person inferred or reviewed a computer inference of sequence function based on similarity to a consensus sequence.; binding of purified proteins). PMID 2231717, 1744033
- rhaSR (promoter rhaSp, sigma70): rhaS, DNA-binding transcriptional activator RhaS; rhaR, DNA-binding transcriptional activator RhaR
    activator when bound to cyclic-AMP, site tgaattgtggTGATGTGATGCTCACCGCATTTcctgaaaatt at -111.5 from the transcription start; confirmed evidence (automated inference based on similarity to consensus sequences; binding of purified proteins; site mutation; gene expression analysis). PMID 11073923, 15520470
    activator when bound to cyclic-AMP, site gctcaccgcaTTTCCTGAAAATTCACGCTGTAtcttgaaaaa at -92.5 from the transcription start; confirmed evidence (a person inferred or reviewed a computer inference of sequence function based on similarity to a consensus sequence.; binding of purified proteins; site mutation; gene expression analysis). PMID 11073923
- rpoH (promoter rpoHp5, sigma70): rpoH, RNA polymerase sigma factor RpoH
    activator when bound to cyclic-AMP, site tcacaagcttGCATTGAACTTGTGGATAAAATcacggtctga at -48.5 from the transcription start; weak evidence (binding of cellular extracts). PMID 2139650
    activator when bound to cyclic-AMP, site cttgcattgaACTTGTGGATAAAATCACGGTCtgataaaaca at -41.5 from the transcription start; strong evidence (automated inference based on similarity to consensus sequences; binding of purified proteins; gene expression analysis). PMID 15520470, 2139650, 9767576
    activator when bound to cyclic-AMP, site tcttcccggtATTTCATCTCTATGTCACATTTtgtgcgtaat at -94.5 from the transcription start; strong evidence (automated inference based on similarity to consensus sequences; binding of purified proteins; gene expression analysis). PMID 15520470, 2139650, 9767576
    repressor when bound to cyclic-AMP, site tcttcccggtATTTCATCTCTATGTCACATTTtgtgcgtaat at -94.5 from the transcription start; strong evidence (automated inference based on similarity to consensus sequences; binding of purified proteins; gene expression analysis). PMID 15520470, 2139650, 9767576
    repressor when bound to cyclic-AMP, site cttgcattgaACTTGTGGATAAAATCACGGTCtgataaaaca at -41.5 from the transcription start; strong evidence (automated inference based on similarity to consensus sequences; binding of purified proteins; gene expression analysis). PMID 15520470, 2139650, 9767576
- sodA (promoter sodAp, sigma70): sodA, superoxide dismutase (Mn)
    activator when bound to cyclic-AMP, site acggcattaaGTGGGTGATTTGCTTCACATCTcgggcatttt at -99.5 from the transcription start; weak evidence (automated inference based on similarity to consensus sequences; gene expression analysis). PMID 15520470, 29343727, 8757746
- ansB (promoter ansBp2, sigma70): ansB, L-asparaginase 2
    activator when bound to cyclic-AMP, site taattcttcgTTTTGTTACCTGCCTCTAACTTtgtagatctc at -91.5 from the transcription start; strong evidence (binding of cellular extracts; site mutation). PMID 8412660
- araE-ygeA (promoter araEp, sigma70): araE, arabinose:H+ symporter; ygeA, amino acid racemase YgeA
    activator when bound to cyclic-AMP, site ttaatttgaaAATTGGAATATCCATCACATAAcgacatgtcg at -94.5 from the transcription start; strong evidence (automated inference based on similarity to consensus sequences; binding of purified proteins). PMID 6319708
- ompR-envZ (promoter ompRp2, sigma70): ompR, DNA-binding transcriptional dual regulator OmpR; envZ, sensor histidine kinase EnvZ
    activator when bound to cyclic-AMP, site cgcacattggGTATAACGTGATCATATCAACAgaatcaataa at -75.0 from the transcription start; confirmed evidence (a person inferred or reviewed a computer inference of sequence function based on similarity to a consensus sequence.; binding of purified proteins; site mutation). PMID 1310090
- srlAEBD-gutM-srlR-gutQ (promoter srlAp, sigma70): srlA, sorbitol-specific PTS enzyme IIC2 component; srlE, sorbitol-specific PTS enzyme IIBC1 component; srlB, sorbitol-specific PTS enzyme IIA component; srlD, sorbitol-6-phosphate 2-dehydrogenase; gutM, DNA-binding transcriptional activator GutM; srlR, DNA-binding transcriptional repressor SrlR; gutQ, D-arabinose 5-phosphate isomerase GutQ
    activator when bound to cyclic-AMP, site atctgcatcaCATTGTGCTGCGGCTCAAGCAGgaagccgcca at -342.0 from the transcription start; weak evidence (automated inference based on similarity to consensus sequences; gene expression analysis). PMID 15520470, 3062173
    activator when bound to cyclic-AMP, site ttatctttcaTTTTGCGATCAAAATAACACTTttaaatcttt at -41.5 from the transcription start; weak evidence (automated inference based on similarity to consensus sequences; gene expression analysis). PMID 15520470, 3062173
- flhDC (promoter flhDp, sigma70): flhD, DNA-binding transcriptional dual regulator FlhD; flhC, DNA-binding transcriptional dual regulator FlhC
    activator when bound to cyclic-AMP, site attgagtgttTTGTGTGATCTGCATCACGCATtattgaaaat at -71.5 from the transcription start; strong evidence (a person inferred or reviewed a computer inference of sequence function based on similarity to a consensus sequence.; binding of purified proteins; gene expression analysis). PMID 29196655, 8729576, 10601207, 17576668
- malS (promoter malSp, sigma70): malS, α-amylase
    activator when bound to cyclic-AMP, site tttttcacaaATTTGAGAGTTGAATCTCAAATcatatcaaaa at -231.5 from the transcription start; weak evidence (automated inference based on similarity to consensus sequences; gene expression analysis). PMID 29343727, 1544897, 8729576
- fucPIKUR (promoter fucPp, sigma70): fucP, L-fucose:H+ symporter; fucI, L-fucose isomerase; fucK, L-fuculokinase; fucU, L-fucose mutarotase; fucR, DNA-binding transcriptional activator FucR
    activator when bound to cyclic-AMP, site tttcgattatTAAAGTGATGGTAGTCACATAAagtcaccttc at -80.5 from the transcription start; strong evidence (binding of purified proteins; automated inference based on similarity to consensus sequences; gene expression analysis). PMID 10601201, 15520470
    activator when bound to cyclic-AMP, site tctagctaatAAGTGTGACCGCCGTCATATTAcagagcgttt at -40.5 from the transcription start; confirmed evidence (binding of purified proteins; site mutation; gene expression analysis). PMID 10601201, 2834341
- malXY (promoter malXp, sigma70): malX, PTS enzyme IIBC component MalX; malY, negative regulator of MalT activity/cystathionine β-lyase
    activator when bound to cyclic-AMP, site tactccctgaTTATGTGACAGATAAAACGTTTtaccttttat at -101.5 from the transcription start; confirmed evidence (automated inference based on similarity to consensus sequences; binding of purified proteins; site mutation; gene expression analysis). PMID 15520470, 19054084
    activator when bound to cyclic-AMP, site tatcgttgcgTAATGTGATTTATGCCTCACTAaaatttgata at -41.5 from the transcription start; confirmed evidence (automated inference based on similarity to consensus sequences; binding of purified proteins; site mutation; binding of cellular extracts; gene expression analysis). PMID 19054084, 20141531, 1856179, 2670898
- speC (promoter speCp, sigma38): speC, constitutive ornithine decarboxylase
    repressor when bound to cyclic-AMP; weak evidence (gene expression analysis; inferred from mutant phenotype). PMID 3021588, 6290846
- rpoS (promoter rpoSp, sigma70): rpoS, RNA polymerase sigma factor RpoS
    repressor when bound to cyclic-AMP, site acaacaagccAACTGCGACCACGGTCACAGCGcctgtaacgg at 56.5 from the transcription start; strong evidence (site mutation; binding of cellular extracts; gene expression analysis). PMID 29196655, 26260461, 8208244
    repressor when bound to cyclic-AMP, site gcagagcaagGAGTTGTGATCAAGCCTGCACAaaattccacc at -62.5 from the transcription start; strong evidence (site mutation; binding of cellular extracts; gene expression analysis). PMID 29196655, 26260461, 8208244
- epd-pgk-fbaA (promoter epdp, sigma70): epd, D-erythrose-4-phosphate dehydrogenase; pgk, phosphoglycerate kinase; fbaA, fructose-bisphosphate aldolase class II
    activator when bound to cyclic-AMP, site aaggggataaAAGTGTGATGTGAGTCAGATAAatgtcttctt at -70.5 from the transcription start; confirmed evidence (a person inferred or reviewed a computer inference of sequence function based on similarity to a consensus sequence.; binding of cellular extracts; site mutation; gene expression analysis). PMID 9851989
- caiTABCDE (promoter caiTp, sigma70): caiT, L-carnitine:γ-butyrobetaine antiporter; caiA, crotonobetainyl-CoA reductase; caiB, γ-butyrobetainyl-CoA:carnitine CoA transferase; caiC, carnitine—CoA ligase; caiD, crotonobetainyl-CoA hydratase; caiE, putative transferase CaiE
    activator when bound to cyclic-AMP, site cccgaaacaaAAATGTGATACCAATCACAGAAtacagcttat at -41.5 from the transcription start; strong evidence (automated inference based on similarity to consensus sequences; a person inferred or reviewed a computer inference of sequence function based on similarity to a consensus sequence.; binding of cellular extracts; gene expression analysis). PMID 29343727, 10564497, 7815937, 9573142
- rpoH (promoter rpoHp3, sigma24): rpoH, RNA polymerase sigma factor RpoH
    repressor when bound to cyclic-AMP, site cttgcattgaACTTGTGGATAAAATCACGGTCtgataaaaca at -20.5 from the transcription start; strong evidence (automated inference based on similarity to consensus sequences; binding of purified proteins; gene expression analysis). PMID 15520470, 9767576, 2139650
    repressor when bound to cyclic-AMP, site tcttcccggtATTTCATCTCTATGTCACATTTtgtgcgtaat at -73.5 from the transcription start; strong evidence (automated inference based on similarity to consensus sequences; binding of purified proteins; gene expression analysis). PMID 15520470, 9767576, 2139650
- nupG (promoter nupGp, sigma70): nupG, nucleoside:H+ symporter NupG
    activator when bound to cyclic-AMP, site atgtttgcaaTTATTTGCCACAGGTAACAAAAaaccagtccg at -42.5 from the transcription start; confirmed evidence (a person inferred or reviewed a computer inference of sequence function based on similarity to a consensus sequence.; binding of purified proteins; site mutation). PMID 8596434, 2115441
    activator when bound to cyclic-AMP, site tcaggggcaaAAATGTTATCCACATCACAATTtcgttttgca at -92.5 from the transcription start; confirmed evidence (automated inference based on similarity to consensus sequences; a person inferred or reviewed a computer inference of sequence function based on similarity to a consensus sequence.; binding of purified proteins; site mutation; gene expression analysis). PMID 15520470, 2115441, 8596434
    activator when bound to cyclic-AMP, site atccgcatcaCGATGTGAGGAAATTAACATGAatcttaagct at 56.5 from the transcription start; confirmed evidence (a person inferred or reviewed a computer inference of sequence function based on similarity to a consensus sequence.; binding of purified proteins; site mutation). PMID 8596434
    repressor when bound to cyclic-AMP, site gtttgcaattATTTGCCACAGGTAACAAAAAAccagtccgcg at -40.5 from the transcription start; confirmed evidence (a person inferred or reviewed a computer inference of sequence function based on similarity to a consensus sequence.; binding of purified proteins; binding of cellular extracts; site mutation). PMID 8596434
    repressor when bound to cyclic-AMP, site tcaggggcaaAAATGTTATCCACATCACAATTtcgttttgca at -92.5 from the transcription start; confirmed evidence (automated inference based on similarity to consensus sequences; a person inferred or reviewed a computer inference of sequence function based on similarity to a consensus sequence.; binding of purified proteins; site mutation; gene expression analysis). PMID 15520470, 2115441, 8596434
    repressor when bound to cyclic-AMP, site atccgcatcaCGATGTGAGGAAATTAACATGAatcttaagct at 56.5 from the transcription start; confirmed evidence (a person inferred or reviewed a computer inference of sequence function based on similarity to a consensus sequence.; binding of purified proteins; site mutation). PMID 8596434
- tdcABCDEFG (promoter tdcAp): tdcA, DNA-binding transcriptional activator TdcA; tdcB, catabolic threonine dehydratase; tdcC, threonine/serine:H+ symporter TdcC; tdcD, propionate kinase; tdcE, 2-oxobutanoate formate-lyase/pyruvate formate-lyase 4; tdcF, putative enamine/imine deaminase; tdcG, L-serine deaminase III
    activator when bound to cyclic-AMP, site ttgaaagttaATTTGTGAGTGGTCGCACATATcctgttcatt at -43.5 from the transcription start; confirmed evidence (a person inferred or reviewed a computer inference of sequence function based on similarity to a consensus sequence.; binding of cellular extracts; binding of purified proteins; site mutation; gene expression analysis). PMID 11251844, 1328166, 7928991
- ubiG (promoter ubiGp, sigma70): ubiG, bifunctional 3-demethylubiquinone-8 3-O-methyltransferase and 2-octaprenyl-6-hydroxyphenol methylase
    activator when bound to cyclic-AMP; weak evidence (gene expression analysis). PMID 2830238
- melAB (promoter melAp, sigma70): melA, α-galactosidase; melB, melibiose:H+/Na+/Li+ symporter
    activator when bound to cyclic-AMP, site gagggaggatGACTGCGAGTGGGAGCACGGTTttcaccctct at -195.5 from the transcription start; strong evidence (binding of purified proteins; automated inference based on similarity to consensus sequences; a person inferred or reviewed a computer inference of sequence function based on similarity to a consensus sequence.; gene expression analysis). PMID 10760178, 10760179, 15520470, 16621812, 11742992, 2851497
    activator when bound to cyclic-AMP, site taaactcagaTTTACTGCTGCTTCACGCAGGAtctgagttta at -81.5 from the transcription start; strong evidence (binding of purified proteins; automated inference based on similarity to consensus sequences; a person inferred or reviewed a computer inference of sequence function based on similarity to a consensus sequence.; gene expression analysis). PMID 10760179, 11742992, 16621812, 10760178, 8729576
- gyrA (promoter gyrAp, sigma70): gyrA, DNA gyrase subunit A
    activator when bound to cyclic-AMP; weak evidence (gene expression analysis). PMID 8655515
- mtlADR (promoter mtlAp, sigma70): mtlA, mannitol-specific PTS enzyme IICBA component; mtlD, mannitol-1-phosphate 5-dehydrogenase; mtlR, transcriptional repressor MtlR
    activator when bound to cyclic-AMP, site ccccctatatTTATGTGATTGATATCACACAAaaggccgtcg at -58.5 from the transcription start; strong evidence (a person inferred or reviewed a computer inference of sequence function based on similarity to a consensus sequence.; binding of purified proteins). PMID 3135464, 6309813, 7551052, 8195106
    activator when bound to cyclic-AMP, site acgaaggcatAACATGCTGTAGATCACATCAGgtgaacgccg at -261.5 from the transcription start; strong evidence (a person inferred or reviewed a computer inference of sequence function based on similarity to a consensus sequence.; binding of purified proteins). PMID 6309813, 7551052, 8195106
    activator when bound to cyclic-AMP, site taagaaaataTCTTGTGATTCAGATCACAAAGattcaacaaa at -219.5 from the transcription start; strong evidence (a person inferred or reviewed a computer inference of sequence function based on similarity to a consensus sequence.; binding of purified proteins). PMID 3135464, 6309813, 7551052, 8195106
    activator when bound to cyclic-AMP, site atcaaaacaaAAATGTGACACTACTCACATTTaaatgccatt at -175.5 from the transcription start; strong evidence (a person inferred or reviewed a computer inference of sequence function based on similarity to a consensus sequence.; binding of purified proteins). PMID 3135464, 6309813, 7551052, 8195106
    activator when bound to cyclic-AMP, site tacacaagcgTTTTGTGATGAACGTCACGTCAattacctctc at -102.5 from the transcription start; strong evidence (a person inferred or reviewed a computer inference of sequence function based on similarity to a consensus sequence.; binding of purified proteins). PMID 3135464, 6309813, 7551052, 8195106
- pncB (promoter pncBp, sigma70): pncB, nicotinate phosphoribosyltransferase
    repressor when bound to cyclic-AMP, site ggcttgtggcTGTTGAGTCATAAATAACCTTTagcatctttt at -207.5 from the transcription start; weak evidence (automated inference based on similarity to consensus sequences; gene expression analysis). PMID 15520470
    repressor when bound to cyclic-AMP, site aggtggcataTGGTGTGATCGGGGTTCAATAAattgcgaaac at -37.5 from the transcription start; weak evidence (automated inference based on similarity to consensus sequences; gene expression analysis). PMID 15520470
- manXYZ (promoter manXp, sigma70): manX, mannose-specific PTS enzyme IIAB component; manY, mannose-specific PTS enzyme IIC component; manZ, mannose-specific PTS enzyme IID component
    activator when bound to cyclic-AMP, site cgaaagttaaATTACGGATCTTCATCACATAAaataattttt at -40.5 from the transcription start; strong evidence (a person inferred or reviewed a computer inference of sequence function based on similarity to a consensus sequence.; binding of cellular extracts; gene expression analysis). PMID 1848637, 9484892
    activator when bound to cyclic-AMP, site ctttgcaaacGAATGTGACAAGGATATTTTACctttcgaaat at -92.5 from the transcription start; weak evidence (automated inference based on similarity to consensus sequences; a person inferred or reviewed a computer inference of sequence function based on similarity to a consensus sequence.; gene expression analysis). PMID 15520470, 1848637
- gatYZABCD (promoter gatYp, sigma70): gatY, tagatose-1,6-bisphosphate aldolase 2; gatZ, D-tagatose 6-phosphate 4-epimerase 2; gatA, galactitol-specific PTS enzyme IIA component; gatB, galactitol-specific PTS enzyme IIB component; gatC, galactitol-specific PTS enzyme IIC component; gatD, galactitol-1-phosphate 5-dehydrogenase
    activator when bound to cyclic-AMP, site atattgtcgtTTTTGTGATCGTTATCTCGATAtttaaaaaca at -40.5 from the transcription start; confirmed evidence (automated inference based on similarity to consensus sequences; binding of cellular extracts; site mutation; binding of purified proteins; gene expression analysis). PMID 15520470, 17608696, 33095239
- glpFKX (promoter glpFp, sigma70): glpF, glycerol facilitator; glpK, glycerol kinase; glpX, fructose-1,6-bisphosphatase 2
    activator when bound to cyclic-AMP, site ataacgctcaTTTTATGACGAGGCACACACATtttaagttcg at -60.5 from the transcription start; weak evidence (a person inferred or reviewed a computer inference of sequence function based on similarity to a consensus sequence.; gene expression analysis). PMID 1372899
    activator when bound to cyclic-AMP, site cacacacattTTAAGTTCGATATTTCTCGTTTttgctcgtta at -37.5 from the transcription start; weak evidence (a person inferred or reviewed a computer inference of sequence function based on similarity to a consensus sequence.; gene expression analysis). PMID 1372899
- proP (promoter proPp1, sigma70): proP, osmolyte:H+ symporter ProP
    repressor when bound to cyclic-AMP, site aacgaaatccATGTGTGAAGTTGATCACAAATttaaacactg at -34.5 from the transcription start; strong evidence (binding of cellular extracts; site mutation; gene expression analysis). PMID 7545153, 9079929
- aspA-dcuA (promoter aspAp, sigma70): aspA, aspartate ammonia-lyase; aspX, small regulatory RNA AspX; dcuA, C4-dicarboxylate transporter DcuA
    activator when bound to cyclic-AMP, site gtaatcccaaAGCGGTGATCTATTTCACAAATtaataattaa at -90.5 from the transcription start; weak evidence (automated inference based on similarity to consensus sequences; a person inferred or reviewed a computer inference of sequence function based on similarity to a consensus sequence.; gene expression analysis). PMID 15150239, 29343727, 31734389, 9852003
- ebgAC (promoter ebgAp, sigma70): ebgA, evolved β-D-galactosidase subunit α; ebgC, DUF386 domain-containing evolved β-D-galactosidase subunit β
    activator when bound to cyclic-AMP; weak evidence (a person inferred or reviewed a computer inference of sequence function based on similarity to a consensus sequence.). PMID 2515108
- nupC (promoter nupCp, sigma70): nupC, nucleoside:H+ symporter NupC
    activator when bound to cyclic-AMP, site aacatagcagAAATGTATGACAGATCACTATTtttgaagcct at -89.5 from the transcription start; weak evidence (a person inferred or reviewed a computer inference of sequence function based on similarity to a consensus sequence.; gene expression analysis). PMID 15520470, 8022285
    activator when bound to cyclic-AMP, site gacgtcattaTAGTGTGTGTCAGATCTCGTTTtccttaacca at -40.5 from the transcription start; weak evidence (a person inferred or reviewed a computer inference of sequence function based on similarity to a consensus sequence.; automated inference based on similarity to consensus sequences; gene expression analysis). PMID 15520470, 1645842, 29343727, 8022285
- dsdA (promoter dsdAp, sigma70): dsdA, D-serine ammonia-lyase
    activator when bound to cyclic-AMP; weak evidence (a person inferred or reviewed a computer inference of sequence function based on similarity to a consensus sequence.). PMID 1899415
- fepA-entD (promoter fepAp, sigma70): fepA, ferric enterobactin outer membrane transporter; entD, phosphopantetheinyl transferase EntD
    activator when bound to cyclic-AMP, site accccatgttTACTGTGCAATTTTTCATTGATtgcagaaata at -42.5 from the transcription start; weak evidence (automated inference based on similarity to consensus sequences; gene expression analysis). PMID 15659676
- cyoABCDE (promoter cyoAp, sigma70): cyoA, cytochrome bo3 subunit 2; cyoB, cytochrome bo3 subunit 1; cyoC, cytochrome bo3 subunit 3; cyoD, cytochrome bo3 subunit 4; cyoE, heme O synthase
    activator when bound to cyclic-AMP, site caagtaacagGAATTTAATCATGTTTACAGTAatgtaacctt at -37.5 from the transcription start; weak evidence (automated inference based on similarity to consensus sequences; gene expression analysis). PMID 15520470
    activator when bound to cyclic-AMP, site tatttgttaaATAATTGTTTTATTTCACATTGgttataccaa at -191.5 from the transcription start; weak evidence (automated inference based on similarity to consensus sequences; gene expression analysis). PMID 15520470
- sdhCDAB-sucABCD-sdhX (promoter sdhCp, sigma70): sdhC, succinate:quinone oxidoreductase, membrane protein SdhC; sdhD, succinate:quinone oxidoreductase, membrane protein SdhD; sdhA, succinate:quinone oxidoreductase, FAD binding protein; sdhB, succinate:quinone oxidoreductase, [Fe-S] cluster binding protein; b0725; sucA, subunit of E1(0) component of 2-oxoglutarate dehydrogenase; sucB, 2-oxoglutarate dehydrogenase E2 subunit; sucC, succinyl-CoA synthetase subunit β; sucD, succinyl-CoA synthetase subunit α; sdhX, small regulatory RNA SdhX
    activator when bound to cyclic-AMP, site taaatgttgtTATCGTGACCTGGATCACTGTTcaggataaaa at -83.5 from the transcription start; strong evidence (automated inference based on similarity to consensus sequences; binding of cellular extracts; gene expression analysis). PMID 15520470, 15659676, 29343727, 31734389, 8892825, 3309132, 9720032

Encoded by: crp
Also called: GurB; Csm; Cap; Crp
Active forms: CRP-cyclic-AMP DNA-binding transcriptional dual regulator
Effectors that activate it: cyclic-AMP
